Galactose metabolism in Escherichia coli O45:K1 (strain S88 / ExPEC)

Class: Carbohydrate metabolism

Member: Galactokinase, gene galK (ECS88_0773), UniProt B7MGL4, EC 2.7.1.6
  alpha-D-galactose + ATP = alpha-D-galactose 1-phosphate + ADP + H(+) [RHEA:13553]
  Location: Cytoplasm
  Function: Catalyzes the transfer of the gamma-phosphate of ATP to D-galactose to form alpha-D-galactose-1-phosphate (Gal-1-P).
  Evidence for the pathway: by sequence model
